Type: protein
Organism: Homo sapiens

Targets:
- [this protein] up-regulates CDC25C by binding. PMID 14592972
- [this protein] up-regulates the activity of BRAF by dephosphorylation. PMID 29335436
- [this protein] up-regulates the activity of CASP2 by dephosphorylation at Ser164. PMID 19531356
- [this protein] up-regulates the activity of CASP9 by dephosphorylation at Thr125. PMID 16888006
- [this protein] up-regulates CASP9 by dephosphorylation at Thr125. PMID 22311969
- [this protein] up-regulates CCND3 by dephosphorylation at Thr283. PMID 16331257
- [this protein] up-regulates the activity of DDX58 by dephosphorylation at Ser8. PMID 23499489
- [this protein] up-regulates the activity of IFIH1 by dephosphorylation at Ser88. PMID 23499489
- [this protein] up-regulates IKZF1 by dephosphorylation. PMID 21750978
- [this protein] stabilizes MDM2 by dephosphorylation at Ser370. PMID 23277204
- [this protein] up-regulates the activity of NOS3 by dephosphorylation at Thr495. PMID 19036824
- [this protein] up-regulates the activity of NR3C1 by dephosphorylation. PMID 32585168
- [this protein] up-regulates PFN1 by dephosphorylation at Ser138. PMID 22479341
- [this protein] up-regulates the activity of PREX1 by dephosphorylation at Ser1165, Ser1001, Ser834. PMID 22242915
- [this protein] up-regulates the activity of PREX2 by dephosphorylation at Ser1107. PMID 26438819
- [this protein] up-regulates the activity of RAF1 by dephosphorylation at Ser259. PMID 16630891
- [this protein] up-regulates the activity of TRIM28 by dephosphorylation at Ser824. PMID 20424263
- [this protein] up-regulates the activity of WWTR1 by dephosphorylation at Ser89, Ser311. PMID 21189257
- [this protein] up-regulates the activity of YAP1 by dephosphorylation at Ser127. PMID 21909427
- [this protein] down-regulates AKT (protein family) by dephosphorylation. PMID 20186153
- [this protein] down-regulates the activity of AKT (protein family) by dephosphorylation at Ser473. PMID 14633703
- [this protein] down-regulates AKT1 by dephosphorylation at Thr450. PMID 20186153
- [this protein] down-regulates the activity of AKT1 by dephosphorylation at Ser473. PMID 14633703
- [this protein] down-regulates the activity of AMPA (protein family) by dephosphorylation. PMID 14751588
- [this protein] down-regulates AURKA by dephosphorylation. PMID 11551964
- [this protein] down-regulates the activity of AXIN1 by dephosphorylation at Ser75, Ser469, Ser217, Ser77. PMID 17318175
- [this protein] down-regulates the activity of BRCA1 by dephosphorylation at Ser988, Ser1423, Ser1524. PMID 17603999
- [this protein] down-regulates the activity of CAD by dephosphorylation at Ser1406. PMID 4092695
- [this protein] down-regulates the activity of EIF2S1 by dephosphorylation at Ser51. PMID 11381086
- [this protein] down-regulates ERK1/2 (protein family) by dephosphorylation. PMID 12840032
- [this protein] down-regulates Gbeta (protein family) by dephosphorylation. PMID 12840032
- [this protein] down-regulates MAPK1 by dephosphorylation. PMID 12840032
- [this protein] down-regulates MAPK3 by dephosphorylation. PMID 12840032
- [this protein] down-regulates the activity of MECOM by dephosphorylation at Ser1037, Ser726. PMID 23858473
- [this protein] down-regulates NEK2 by dephosphorylation. PMID 17283141
- [this protein] down-regulates the activity of NMDA (protein family) by dephosphorylation. PMID 14751588
- [this protein] down-regulates the activity of SP1 by dephosphorylation. PMID 12684058
- [this protein] down-regulates the activity of SP3 by dephosphorylation. PMID 12684058
- [this protein] down-regulates the activity of STAT3 by dephosphorylation at Ser727. PMID 19440292
- [this protein] down-regulates the activity of TP53 by dephosphorylation at Ser37, Ser15. PMID 16501611
- [this protein] acts, with unknown effect, on AHCYL1 by dephosphorylation at Ser68. PMID 17635105

Regulator: PPP1CA
Identifier: P62136
Protein name: Serine/threonine-protein phosphatase PP1-alpha catalytic subunit